# BMP2
Type: protein
Organism: Homo sapiens
Identifier: P12643
Protein name: Bone morphogenetic protein 2

Targets:
BMP2 up-regulates ALPL (indirect). PMID 22298955
BMP2 up-regulates MAPK14 (indirect). PMID 12589053
BMP2 up-regulates SMAD1 (indirect). PMID 22298955
BMP2 up-regulates SMAD1/5/8 (protein family) (indirect). PMID 22298955
BMP2 up-regulates SMAD2 (indirect). PMID 21793042
BMP2 up-regulates SMAD5 (indirect). PMID 22298955
BMP2 up-regulates SMAD9 (indirect). PMID 22298955
BMP2 up-regulates BMP2 by binding. PMID 11178121
BMP2 up-regulates the activity of BMPR1A by binding. PMID 18937504
BMP2 up-regulates BMPR1A by binding. PMID 26330344
BMP2 up-regulates BMPR1A/1B/2 (complex) by binding. PMID 7791754, PMID 11714695
BMP2 up-regulates the activity of BMPR2 by binding; target in BMPR1A/1B/2. PMID 7791754
BMP2 up-regulates BMPR2 by binding; target in BMPR1A/1B/2. PMID 7791754
BMP2 increases the expression of ID1 by transcriptional regulation (indirect). PMID 40993391
BMP2 increases the expression of ID2 by transcriptional regulation (indirect). PMID 40993391
BMP2 increases the expression of ID3 by transcriptional regulation (indirect). PMID 40993391
BMP2 increases the expression of OMD by transcriptional regulation (indirect). PMID 16970923
BMP2 represses the expression of SHH by transcriptional regulation (indirect). PMID 19855020